OC90 (Homo sapiens): relations recorded in HumanCyc
The pairs below are inferred automatically from reactions and complexes. Any citations are for those, not for the pair itself.

OC90 catalyses a step that follows the step catalysed by CDIPT [PMID 8110188, 9407135]; CEPT1 [PMID 10191259]; CHPT1; LPCAT1; LPCAT2; LPCAT3; LPCAT4; MTMR14 [PMID 17008356]; MTMR3 [PMID 11676921]; PISD; PTDSS2 [PMID 19014349]; PTEN [PMID 9593664]; SACM1L [PMID 14527956]; SELENOI [PMID 17132865].
OC90 catalyses a step that precedes the step catalysed by CLC; LGALS13; LPCAT1; LPCAT2; LPCAT3; LPCAT4; LYPLA1; LYPLA2; PLA2G15; PNPLA6.
OC90 controls consumption of a 1-phosphatidyl-1D-myo-inositol; phosphatidylethanolamine.
OC90 controls production of a 2-lysophosphatidyl-D-myo-inositol; carboxylic acid anion.